N(6)-(dimethylallyl)adenosine 5'-diphosphate + NADPH + O2 + H(+) = 9-ribosyl-trans-zeatin 5'-diphosphate + NADP(+) + H2O
Rhea reaction RHEA:47816

Left side:
- N(6)-(dimethylallyl)adenosine 5'-diphosphate [N6-(dimethylallyl)adenosine 5'-diphosphate(3−)]: CHEBI:73533; formula C15H20N5O10P2, charge -3; SMILES CC(C)=CCNc1ncnc2c1ncn2[C@@H]1O[C@H](COP(=O)([O-])OP(=O)([O-])[O-])[C@@H](O)[C@H]1O
- NADPH [NADPH(4−)]: CHEBI:57783; formula C21H26N7O17P3, charge -4; SMILES NC(=O)C1=CN([C@@H]2O[C@H](COP(=O)([O-])OP(=O)([O-])OC[C@H]3O[C@@H](n4cnc5c(N)ncnc54)[C@H](OP(=O)([O-])[O-])[C@@H]3O)[C@@H](O)[C@H]2O)C=CC1
- O2 [dioxygen]: CHEBI:15379; formula O2, charge 0; SMILES O=O
- H(+) [hydron]: CHEBI:15378; formula H, charge 1; SMILES [H+]
Right side:
- 9-ribosyl-trans-zeatin 5'-diphosphate [9-ribosyl-trans-zeatin 5'-diphosphate(3−)]: CHEBI:87950; formula C15H20N5O11P2, charge -3; SMILES C/C(=C\CNc1ncnc2c1ncn2[C@@H]1O[C@H](COP(=O)([O-])OP(=O)([O-])[O-])[C@@H](O)[C@H]1O)CO
- NADP(+) [NADP(3−)]: CHEBI:58349; formula C21H25N7O17P3, charge -3; SMILES NC(=O)c1ccc[n+]([C@@H]2O[C@H](COP(=O)([O-])OP(=O)([O-])OC[C@H]3O[C@@H](n4cnc5c(N)ncnc54)[C@H](OP(=O)([O-])[O-])[C@@H]3O)[C@@H](O)[C@H]2O)c1
- H2O [water]: CHEBI:15377; formula H2O, charge 0; SMILES O
Reaction SMILES (left to right): CC(C)=CCNC1=NC=NC2=C1N=CN2[C@@H]1O[C@H](COP(=O)([O-])OP(=O)([O-])[O-])[C@@H](O)[C@H]1O.NC(=O)C1=CN([C@@H]2O[C@H](COP(=O)([O-])OP(=O)([O-])OC[C@H]3O[C@@H](N4C=NC5=C4N=CN=C5N)[C@H](OP(=O)([O-])[O-])[C@@H]3O)[C@@H](O)[C@H]2O)C=CC1.O=O.[H+]>>C/C(=C\CNC1=C2N=CN([C@@H]3O[C@H](COP(=O)([O-])OP(=O)([O-])[O-])[C@@H](O)[C@H]3O)C2=NC=N1)CO.NC(=O)C1=CC=C[N+]([C@@H]2O[C@H](COP(=O)([O-])OP(=O)([O-])OC[C@H]3O[C@@H](N4C=NC5=C4N=CN=C5N)[C@H](OP(=O)([O-])[O-])[C@@H]3O)[C@@H](O)[C@H]2O)=C1.[H]O[H]
Status: approved, chemically balanced.
Cross-references: MetaCyc RXN-4306

Enzymes curated in Swiss-Prot (2 proteins, 1 organisms):
- Arabidopsis thaliana (Mouse-ear cress): CYP735A1, Cytokinin hydroxylase (Q9FF18); CYP735A2, Cytokinin hydroxylase (Q9ZW95)

Literature: PMID:15280363
